Ganglioside GalNAc-GD1a(NeuAc/NeuGc)(t18:0)
===========================================

SwissLipids class SLM:000758424.
Synonyms: N-acetyl-beta-D-galactosaminyl-(1->4)-[N-acetyl-alpha-neuraminosyl-(2->3)]-beta-D-galactosyl-(1->3)-N-acetyl-beta-D-galactosaminyl-(1->4)-[alpha-N-glycoloylneuraminosyl-(2->3)]-beta-D-galactosyl-(1->4)-beta-D-glucosyl-(1<->1')-ceramide(t18:0)(2-)
Parent class: N-acetyl-beta-D-galactosaminyl-(1->4)-[N-acetyl-alpha-neuraminosyl-(2->3)]-beta-D-galactosyl-(1->3)-N-acetyl-beta-D-galactosaminyl-(1->4)-[alpha-N-glycoloylneuraminosyl-(2->3)]-beta-D-galactosyl-(1->4)-beta-D-glucosyl-(11')-ceramide(2-)
Formula: C75H126N5O46R
SMILES: [C@@]1(O[C@H]2[C@H]([C@H](O[C@H]([C@@H]2O)O[C@@H]3[C@H](O[C@@H](OC[C@@H]([C@@H]([C@@H](CCCCCCCCCCCCCC)O)O)NC(=O)*)[C@@H]([C@H]3O)O)CO)CO)O[C@H]4[C@@H]([C@H]([C@@H](O)[C@H](O4)CO)O[C@@H]5O[C@@H]([C@@H]([C@@H]([C@H]5O)O[C@]6(O[C@]([C@@H]([C@H](C6)O)NC(C)=O)([C@@H]([C@@H](CO)O)O)[H])C([O-])=O)O[C@H]7[C@@H]([C@H]([C@@H](O)[C@H](O7)CO)O)NC(C)=O)CO)NC(C)=O)(O[C@]([C@H](NC(=O)CO)[C@H](C1)O)([C@@H]([C@H](O)CO)O)[H])C([O-])=O
ChEBI: CHEBI:142016
Lipid structures in the class: 85